Glycerol degradation via glycerol kinase pathway in Coxiella burnetii (strain Dugway 5J108-111)

Class: Polyol metabolism

Sub-pathway: sn-glycerol 3-phosphate from glycerol
Step 1 of 1: Glycerol kinase, gene glpK (CBUD_1141), UniProt A9KCL1, EC 2.7.1.30
  glycerol + ATP = sn-glycerol 3-phosphate + ADP + H(+) [RHEA:21644]
  Regulation: Inhibited by fructose 1,6-bisphosphate (FBP).
  Function: Key enzyme in the regulation of glycerol uptake and metabolism. Catalyzes the phosphorylation of glycerol to yield sn-glycerol 3-phosphate.
  Evidence for the pathway: by sequence model
